Proximity of Bcl-xl to p38, MK2, and RTN4 in platelet function
Platelet procoagulant phenotype is modulated by a p38-MK2 axis that regulates RTN4/Nogo proximal to the endoplasmic reticulum: utility of pathway analysis. Özgün Babur, et al. Am J Physiol Cell Physiol. 2018 May 1;314(5):C603-C615. PMC6008067, F5

Proximity of Bcl-xl to p38, MK2, and RTN4 in platelet function. A: signaling and protein binding relations in the neighborhood vicinity of MK2 and RTN4 in Pathway Commons, as queried and rendered by ChiBE. Directed relations (arrows) indicate that the source protein controls a state change of the target protein. A state change can be a modification on the protein, on its location, or a change to the complex that the target protein is a member. Undirected edges (connecting lines) indicate that two proteins appear as members in the same complex. B: replicate samples (n = 3) of washed human platelets (1 × 109/ml, 1 ml) were incubated with DTBP cross-linker for 30 min at room temperature before lysis and processing for immunoprecipitation (IP). Following IP with RTN4 or control IgM antisera, samples were analyzed for RTN4 capture and Bcl-xl coimmunoprecipitation by Western blotting (WB). Tick marks indicate relative positions of 30- and 50-kDa molecular mass markers for Bcl-xl and RTN4, respectively. C: replicate samples (n = 3) of washed human platelets (5 × 108/ml) were pretreated with SB202190 (SB; 2 µM), PF3644022 (PF; 2 µM), or vehicle alone (veh.; 0.1% DMSO) before stimulation with thrombin (0.5 U/ml, 5 min). Following lysis into Laemmli sample buffer, samples were examined for Bcl-xl phospho-Ser62 (p-Bcl-xl) immunoreactivity by Western blotting. Total Bcl-xl levels serve as a control for equal protein loading. Tick marks indicate relative positions of 30-kDa molecular mass marker.

Automatic matches of the figure's words to Homo sapiens gene names (unchecked): RTN4, ARHGDIA, FYN, RHOA, STAT1, MAPK15, MAP2K6, STAT5B, YWHAZ, HSPB1, ETV1, STAT5A, STAT2, GSTO1, PNP, SOD1, ARPC5, TSC2, AKT1, STAT6, APP, SOD2, POR, AKT2, LIMK1, AKT3, STAT3, BAG2, AGO2, TNPO1, HNRNPA0
